Organism: Homo sapiens
Source: Lambert2018, tfcat annot

Members (2):
1. TRIM25, ZRSR2P1

Category: Not a TF - Evidence that it is not a TF;Other